Pathway: AMP biosynthesis via salvage pathway
Organism: Gluconobacter oxydans (strain 621H) (Gluconobacter suboxydans)

Class: Purine metabolism

Sub-pathway: AMP from adenine
Step 1 of 1: Adenine phosphoribosyltransferase, gene apt (GOX0835), UniProt Q5FSN7, EC 2.4.2.7
  AMP + diphosphate = 5-phospho-alpha-D-ribose 1-diphosphate + adenine [RHEA:16609]
  Location: Cytoplasm
  Evidence for the pathway: by sequence model
